3beta-hydroxy-8'-apo-beta-carotenal (cpd34442) in ModelSEED biochemistry

formula C30H40O2, charge 0, mass 432.645; SMILES CC1=C(/C=C/C(C)=C/C=C/C(C)=C/C=C/C=C(C)/C=C/C=C(\C)C=O)C(C)(C)C[C@H](O)C1; InChIKey AVPAEFHIEZLSLZ-QCPGYTKSSA-N

Synonyms: (3R)-3-hydroxy-8'-apo-beta-caroten-8'-al; (3R)-3-hydroxy-8'-apo-beta-carotenal; apo-8'-zeaxanthinal; beta-citraurin

MetaCyc CPD-17216; ChEBI 53159

Formed in:
- O2 + Zeaxanthin => (3S)-3-Hydroxycyclocitral + 3beta-hydroxy-8'-apo-beta-carotenal (rxn48013)
Consumed in:
- O2 + 3beta-hydroxy-8'-apo-beta-carotenal => Crocetin dialdehyde + (3S)-3-Hydroxycyclocitral (rxn42327)
- O2 + 3beta-hydroxy-8'-apo-beta-carotenal => all-trans-3-Hydroxyretinal + (2E,4E,6E)-2,6-Dimethylocta-2,4,6-trienedial (rxn49770)